One subsystem of OptFlux repository model iBif452, a genome-scale metabolic model of an organism that the file does not name: 1 reaction.

Boundary reactions, boundary, closed by default: Lactose_C12H22O11.

Subsystem: Lactose/Exchange